L-valine biosynthesis in Parabacteroides distasonis (strain ATCC 8503 / DSM 20701 / CIP 104284 / JCM 5825 / NCTC 11152)

Class: Amino-acid biosynthesis

Sub-pathway: L-valine from pyruvate
Step 3 of 4: Dihydroxy-acid dehydratase, gene ilvD (BDI_2073), UniProt A6LDP0, EC 4.2.1.9
  (2R)-2,3-dihydroxy-3-methylbutanoate => 3-methyl-2-oxobutanoate + H2O [RHEA:24809]
  (2R,3R)-2,3-dihydroxy-3-methylpentanoate => (S)-3-methyl-2-oxopentanoate + H2O [RHEA:27694]
  Cofactors: [2Fe-2S] cluster, Mg(2+)
  Evidence for the pathway: by sequence model
